MNXR112984: dichlorochromopyrrolate,NADH:oxygen 2,5-oxidoreductase (dichloroarcyriaflavin A-forming)

Reaction: 4 NADH (MNXM10) + 6 H(+) (MNXM1) + dichlorochromopyrrolate (MNXM3261) + 4 O2 (MNXM735438) = 2 CO2 (MNXM13) + dichloroarcyriaflavin A (MNXM733214) + 4 NAD(+) (MNXM8) + 6 H2O (WATER)
Mass and charge balanced.
Compounds:
- NADH (MNXM10; chebi:57945), C21H27N7O14P2, charge -2, SMILES NC(=O)C1=CN([C@@H]2O[C@H](COP(=O)([O-])OP(=O)([O-])OC[C@H]3O[C@@H](N4C=NC5=C4N=CN=C5N)[C@H](O)[C@@H]3O)[C@@H](O)[C@H]2O)C=CC1
- H(+) (MNXM1; mnx:PROTON), H, charge 1, SMILES [H+]
- dichlorochromopyrrolate (MNXM3261; chebi:59198), C22H11Cl2N3O4, charge -2, SMILES O=C([O-])C1=C(C2=CNC3=C2C=CC=C3Cl)C(C2=CNC3=C2C=CC=C3Cl)=C(C(=O)[O-])N1
- O2 (MNXM735438; chebi:15379), O2, charge 0, SMILES O=O
- CO2 (MNXM13; chebi:16526), CO2, charge 0, SMILES O=C=O
- dichloroarcyriaflavin A (MNXM733214; chebi:330772), C20H9Cl2N3O2, charge 0, SMILES O=C1NC(=O)C2=C3C4=CC=CC(Cl)=C4NC3=C3NC4=C(Cl)C=CC=C4C3=C12
- NAD(+) (MNXM8; chebi:57540), C21H26N7O14P2, charge -1, SMILES NC(=O)C1=CC=C[N+]([C@@H]2O[C@H](COP(=O)([O-])OP(=O)([O-])OC[C@H]3O[C@@H](N4C=NC5=C4N=CN=C5N)[C@H](O)[C@@H]3O)[C@@H](O)[C@H]2O)=C1
- H2O (WATER; mnx:WATER), H2O, charge 0, SMILES [H]O[H]
EC numbers: 1.13.12.17 (dichloroarcyriaflavin A synthase)

The same reaction in each source database:
- KEGG R09567 (dichlorochromopyrrolate,NADH:oxygen 2,5-oxidoreductase (dichloroarcyriaflavin A-forming)): 3,4-Bis(7-chloroindol-3-yl)pyrrole-2,5-dicarboxylate + 4 Oxygen + 4 NADH + 4 H+ <=> Dichloroarcyriaflavin A + 2 CO2 + 6 H2O + 4 NAD+
- MetaCyc RXN-10845: dichlorochromopyrrolate + 4 dioxygen + 4 NADH + 6 H+ => dichloro-arcyriaflavin A + 2 CO2 + 6 H2O + 4 NAD+
- Rhea 27314: dichlorochromopyrrolate + 4 NADH + 4 O2 + 6 H(+) = dichloroarcyriaflavin A + 2 CO2 + 4 NAD(+) + 6 H2O
- ModelSEED rxn16411 (dichlorochromopyrrolate,NADH:oxygen 2,5-oxidoreductase (dichloroarcyriaflavin A-forming); R09567; dichloroarcyriaflavin A synthase): 4 NADH + 4 O2 + 6 H+ + 3,4-Bis(7-chloroindol-3-yl)pyrrole-2,5-dicarboxylate = 6 H2O + 4 NAD + 2 CO2 + Dichloroarcyriaflavin A
